Pathway: ppGpp biosynthesis
Organism: Salmonella paratyphi A (strain ATCC 9150 / SARB42)

Class: Purine metabolism

Sub-pathway: ppGpp from GTP
Step 2 of 2: Guanosine-5'-triphosphate,3'-diphosphate pyrophosphatase, gene gppA (SPA3754), UniProt Q5PKK4, EC 3.6.1.40
  guanosine 3'-diphosphate 5'-triphosphate + H2O = guanosine 3',5'-bis(diphosphate) + phosphate + H(+) [RHEA:13073]
  Function: Catalyzes the conversion of pppGpp to ppGpp. Guanosine pentaphosphate (pppGpp) is a cytoplasmic signaling molecule which together with ppGpp controls the 'stringent response', an adaptive process that allows bacteria to respond to amino acid starvation, resulting in the coordinated regulation of numerous cellular activities.
  Evidence for the pathway: by sequence model
